Class: G protein-coupled receptor

Ligands:
Endogenous: melanin-concentrating hormone [PMCH|Pmch|Pmch] (agonist, full agonist; pKi 9.8-10.0; rat; PMID 11561073)
Endogenous: melanin-concentrating hormone [PMCH|Pmch|Pmch] (agonist, full agonist; pKi 9.7-10.5; human; PMID 10421367, 11375253)
Ac-hMCH-(6-16)-NH2 (agonist, full agonist; pIC50 9.7-9.9; human; PMID 12009900)
C3 (agonist, full agonist; pKi 8.7-8.9; human; PMID 11561073)
MCH (salmon) (agonist, full agonist; pKi 9.3-9.5; rat; PMID 11561073)
MCH (salmon) (agonist, full agonist; pKi 9.4-9.6; human; PMID 10421367, 11375253)
MCH6-17 (agonist, full agonist; pKi 9.4-9.7; rat; PMID 11561073)
MCH6-17 (agonist, full agonist; pKi 9.2-9.8; human; PMID 11375253)
S36057 (agonist, full agonist; pKi 10.1-10.4; human; PMID 11375253)
S36057 (agonist, full agonist; pKi 10.1-10.3; rat; PMID 11561073)
S36077 (agonist, full agonist; pKi 6.6-7.2; rat; PMID 11561073)
S36077 (agonist, full agonist; pKi 6.7-7.4; human; PMID 11375253)
[125I]MCH (human, mouse, rat) (agonist, full agonist; pKd 9.7-10.8; human; PMID 10421367)
[125I][Phe13,Tyr19]MCH (agonist, full agonist; pKd 9.2; human; PMID 9434758)
[3H]MCH (human, mouse, rat) (agonist, full agonist; human; PMID 9434758)
[Phe13,Tyr19]MCH (agonist, full agonist; pIC50 8.2-10.0; human; PMID 11159839, 10421367, 11404457)
[Phe13,Tyr19]MCH (agonist, full agonist; pKi 9.2-9.5; rat; PMID 11561073)
compound 2 [PMID: 11375253] (agonist, full agonist; pIC50 9.7; human; PMID 11375253)
p-guanidinobenzoyl-MCH-(7-17) (agonist, full agonist; pIC50 8.4; human; PMID 19619599)
variant MCH (agonist, full agonist; pKi 6.5-6.6; human; PMID 10421367)
MQ1 (allosteric modulator, negative, selective; pIC50 8.7-9.0; human; PMID 22490048, 24670150)
4-arylphthalazin-1(2H)-3,4-Di-F (antagonist; pIC50 9.0; human; PMID 22137790)
7-fluorochromone-2-carboxamide (antagonist; pIC50 8.5; human; PMID 17064075)
ATC0065 (antagonist; pKi 7.8-7.9; human; PMID 15677346)
ATC0175 (antagonist, selective; pIC50 7.9-8.1; human; PMID 15677346)
AZ13483342 (antagonist; pIC50 7.8-8.1; human; PMID 17532215)
GW803430 (antagonist, selective; pIC50 9.3; human; PMID 16870432)
S36539 (antagonist; pKi 7.3-8.0; human; PMID 11375253)
S36540 (antagonist; pKi 7.2-7.8; human; PMID 11375253)
S36541 (antagonist; pKi 7.9-8.3; human; PMID 11375253)
S38151 (antagonist; pKd 9.3-10.0; human; PMID 19619599)
SB-568849 (antagonist; pKi 7.7; human; PMID 16839763)
SNAP-7941 (antagonist; pKd 9.7; human; PMID 12118247)
SNAP-7941 (antagonist, selective; pA2 9.2; human; PMID 12118247)
T-226296 (antagonist, selective; pIC50 8.3; human; PMID 11909603)
TPI 1361-17 (antagonist; pIC50 8.2; human; PMID 19041642)
[125I](3-iodo-Tyr13)-MCH (antagonist; pKd 9.2-9.4; human; PMID 11375253)
[125I]S36057 (antagonist; pKd 9.2-9.5; human; PMID 11375253)
[3H]SNAP-7941 (antagonist; pKi 7.8; human; PMID 12118247)
[Ava9,10,Ava14,15]-Ac-hMCH6-16-NH2 (antagonist; pIC50 7.0-7.5; human; PMID 12009900)
compound (R)-10h [PMID: 22490048] (antagonist; pIC50 8.8; human; PMID 22490048)
compound 17 [PMID: 17125263] (antagonist; pIC50 9.4; human; PMID 17125263)
compound 4b [PMID: 19683441] (antagonist; pIC50 8.3; human; PMID 19683441)
pyrrolidine [this target] antagonist 1 (antagonist; pIC50 7.2; human; PMID 21414780)
tetralin_urea analogue (7o) (antagonist; pKi 9.1; human; PMID 17251014)

Target: MCH1 receptor
Family: Melanin-concentrating hormone receptors
Genes: human MCHR1; mouse Mchr1; rat Mchr1